MNXR198577: D-galactose 1-phosphatase

Reaction: alpha-D-galactose 1-phosphate + H2O = D-Galactose + phosphate
Mass and charge balanced.
EC numbers: 3.1.3.94 (D-galactose 1-phosphate phosphatase)

The same reaction in each source database:
- BiGG GAL1PPpp (D-galactose 1-phosphatase): D-Galactose + Phosphate = Alpha-D-Galactose 1-phosphate + H2O H2O
